Ortholog: putative selenate reductase molybdopterin-binding subunit
KEGG ortholog K12528
Symbol: xdhD

Reactions catalysed:
* Selenite + H2O + Ferricytochrome c <=> Selenate + Ferrocytochrome c (R07229)

Pathways:
* Selenocompound metabolism (map00450)

Genes in model organisms:
* Escherichia coli K-12 MG1655: xdhD

References:
* Bebien M et al. Involvement of a putative molybdenum enzyme in the reduction of selenate by Escherichia coli. Microbiology 148:3865-72 (2002) doi:10.1099/00221287-148-12-3865
